Reaction: Glutathionylspermidine + 1-Chloro-2,4-dinitrobenzene <-> HCl + S-(2,4-Dinitrobenzyl)glutathionylspermidine (SABIO-RK)

Crithidia fasciculata: enzyme. Source: Trypanothione S-transferase activity in a trypanosomatid ribosomal elongation factor 1B (PMID 15073172).
  - 1-Chloro-2,4-dinitrobenzene + Glutathionylspermidine => HCl + S-(2,4-Dinitrobenzyl)glutathionylspermidine; tissue choanomastigote; pH 6.5, 25 °C; concentration(1-Chloro-2,4-dinitrobenzene) 0.0004 M, kcat/Km(Glutathionylspermidine) 6.2e+05 M^-1 s^-1, Km(Glutathionylspermidine) 0.00031 ± 3.1e-05 M, kcat 193 s^-1, Vmax 4.683e-11 ± 2.167e-12 mol/s